MNXR184565: nalidixate:proton antiport

Reaction: PMF [side 1] + nalidixic acid anion [side 2] = PMF [side 2] + nalidixic acid anion [side 1]
Mass and charge balanced. Transport between compartments.
Compounds:
- PMF (MNXM01; mnx:PMF), H, charge 1, SMILES [H+]
- nalidixic acid anion (MNXM158656; chebi:62070), C12H11N2O3, charge -1, SMILES CCN1C=C(C(=O)[O-])C(=O)C2=C1N=C(C)C=C2

The same reaction in each source database:
- MetaCyc TRANS-RXN-350 (nalidixate:proton antiport): nalidixic acid [inside] + H+ [outside] <=> nalidixic acid [outside] + H+ [inside]
- ModelSEED rxn42362 (nalidixate:proton antiport): H+ [outside] + Nalidixic acid [inside] = H+ [inside] + Nalidixic acid [outside]
